baruol biosynthesis

1 reaction in ModelSEED biochemistry, ordered through shared intermediates.

1. (3S)-2,3-epoxy-2,3-dihydrosqualene mutase (cyclizing, baruol-forming) (rxn16755): Squalene 2,3-oxide => Baruol. EC 5.4.99.57

Classes: Triterpenoid Biosynthesis; Terpenoid Biosynthesis; Secondary Metabolite Biosynthesis